Organism: Candida tropicalis (Yeast)

Member: Peroxisomal hydratase-dehydrogenase-epimerase, UniProt P22414, EC 4.2.1.119, 1.1.1.n12
  a (3R)-3-hydroxyacyl-CoA = a (2E)-enoyl-CoA + H2O [RHEA:26526]
  a (3R)-3-hydroxyacyl-CoA + NAD(+) = a 3-oxoacyl-CoA + NADH + H(+) [RHEA:32711]
  Location: Peroxisome

Pathway: fatty acid beta-oxidation (lipid metabolism) in Candida tropicalis (Yeast).
